Organism: Homo sapiens
Source: DisGeNet, disease

Members (15):
- B3GALNT2, B4GAT1, COL4A1, CRPPA, DAG1, FKRP, FKTN, GMPPB, LARGE1, POMGNT1, POMGNT2, POMK, POMT1, POMT2, RXYLT1

Category: Walker-Warburg congenital muscular dystrophy